Uncharacterized liver damage leading to hepatocellular carcinoma
Homo sapiens pathway, WikiPathways WP5649
Classified as: liver disease pathway; hepatocellular carcinoma

Molecular Adverse Outcome Pathway for AOP 1, "Uncharacterized liver damage leading to hepatocellular carcinoma". Key Event nodes and the relationships between them are from AOP-Wiki RDF 97191db (2026-08-01); the green pathway nodes are the molecular pathways mapped to each Key Event and approved in the molAOP Builder (snapshot 2026-08-13).

Interactions (the order is not curated; it follows the arrows of the diagram):
1. KE294: N/A, Unknown -> KE57: Proliferation, Cell proliferation in the absence of cytotoxicity
2. KE57: Proliferation, Cell proliferation in the absence of cytotoxicity is linked to [Cell cycle]
3. KE57: Proliferation, Cell proliferation in the absence of cytotoxicity -> KE142: Hyperplasia, Hyperplasia
4. KE142: Hyperplasia, Hyperplasia -> KE334: Promotion, Hepatocelluar carcinoma
5. KE334: Promotion, Hepatocelluar carcinoma is linked to [Hepatocyte growth factor receptor signaling]
6. KE334: Promotion, Hepatocelluar carcinoma is linked to [ncRNAs in Wnt signaling in hepatocellular carcinoma]
7. KE334: Promotion, Hepatocelluar carcinoma is linked to [ncRNAs involved in STAT3 signaling in hepatocellular carcinoma]

Linked pathways: Hepatocyte growth factor receptor signaling; ncRNAs in Wnt signaling in hepatocellular carcinoma; Cell cycle; ncRNAs involved in STAT3 signaling in hepatocellular carcinoma
Notes on components:
- [Hepatocyte growth factor receptor signaling]: molAOP Builder mapping: medium confidence, causative connection; assessment relationship=causative, basis=possible, specificity=includes, coverage=minor; approved 2026-07-29T16:51:24.930976
- [ncRNAs in Wnt signaling in hepatocellular carcinoma]: molAOP Builder mapping: medium confidence, causative connection; assessment relationship=causative, basis=known, specificity=includes, coverage=minor; approved 2026-07-29T16:51:24.930903
- [Cell cycle]: molAOP Builder mapping: medium confidence, responsive connection; assessment relationship=responsive, basis=possible, specificity=includes, coverage=keysteps; approved 2026-07-29T16:51:24.932769
- [ncRNAs involved in STAT3 signaling in hepatocellular carcinoma]: molAOP Builder mapping: medium confidence, causative connection; assessment relationship=causative, basis=known, specificity=includes, coverage=minor; approved 2026-07-29T16:51:24.930830
References:
- Martens M et al. (2022) Providing Adverse Outcome Pathways from the AOP-Wiki in a Semantic Web Format to Increase Usability and Accessibility of the Content Appl In Vitro Toxicol. PMID 35388368
- Martens M et al. (2018) Introducing WikiPathways as a Data-Source to Support Adverse Outcome Pathways for Regulatory Risk Assessment of Chemicals and Nanomaterials Front Genet. PMID 30622555